ArgR regulon
Bacillus pumilus SAFR-032, RegPrecise 3

Biological process: Arginine biosynthesis; Arginine degradation
Effector: Arginine
Regulator family: ArgR
Regulator locus tag: BPUM_2157
Regulog: ArgR - Bacillales
Regulator type: Transcription factor
Regulation mode: repressor (activator)
Size: 14 genes in 4 operons
Method: comparative genomics reconstruction; positions are relative to the first gene's start codon

Regulated operons:
Operon artP-artQ-artM
  Site: GTGAATAAATATTCAA at -54 (score 4.5)
  artP (BPUM_2138): Arginine ABC transporter, substrate-binding protein
  artQ (BPUM_2137): Arginine ABC transporter, permease protein
  artM (BPUM_2136): Arginine ABC transporter, ATP-binding protein
Operon rocD-rocC
  Site: ATTTGTTTATATAAAT at -268 (score 4.1)
  rocD (BPUM_3060): Ornithine aminotransferase (EC 2.6.1.13)
  rocC (BPUM_3059): APC family amino acid-polyamine-organocation transporter
Operon argG-argH
  Sites: ATGCATGTTTATAAAT at -80 (score 4.7); ATGTTTATAAATTAAA at -76 (score 4.2); ACTTATTTTTATGCAA at -60 (score 4.2)
  argG (BPUM_2577): Argininosuccinate synthase (EC 6.3.4.5)
  argH (BPUM_2576): Argininosuccinate lyase (EC 4.3.2.1)
Operon argC-argJ-argB-argD-carA-carB-argF
  Sites: TATTATATTTATGCAG at -184 (score 4.2); ATGAAAAAAAATGAAA at -96 (score 4.3); ATTAATTTTTATACAT at -57 (score 5); ACGCATAAAAATGCAT at -53 (score 4.5); ATGCATTTATATTACT at -43 (score 4.5); ATTACTAATTATTCAA at -33 (score 4.4)
  argC (BPUM_1042): N-acetyl-gamma-glutamyl-phosphate reductase (EC 1.2.1.38)
  argJ (BPUM_1043): Glutamate N-acetyltransferase (EC 2.3.1.35) / N-acetylglutamate synthase (EC 2.3.1.1)
  argB (BPUM_1044): Acetylglutamate kinase (EC 2.7.2.8)
  argD (BPUM_1045): Acetylornithine aminotransferase (EC 2.6.1.11)
  carA (BPUM_1046): Carbamoyl-phosphate synthase small chain (EC 6.3.5.5)
  carB (BPUM_1047): Carbamoyl-phosphate synthase large chain (EC 6.3.5.5)
  argF (BPUM_1048): Ornithine carbamoyltransferase (EC 2.1.3.3)
